A KEGG organism pathway
Organism: Homo sapiens (human) (Eukaryotes > Animals > Mammals > Primates)

## Interactions and regulation
* H+ changes state to H+.
* HCO3- changes state to HCO3-.
* Cl- changes state to Cl-.
* CO2 changes state to CO2.

## Genes
* ATP6V1FP2 (101927180): V-type proton ATPase subunit F-like [K02151]
* TCIRG1 (10312): T cell immune regulator 1, ATPase H+ transporting V0 subunit a3 [K02154]
* SLC12A7 (10723): solute carrier family 12 member 7 [K13627]
* CLCNKB (1188): chloride voltage-gated channel Kb [K05018]
* ATP6V1G3 (127124): ATPase H+ transporting V1 subunit G3 [K02152]
* ATP6V0E2 (155066): ATPase H+ transporting V0 subunit e2 [K02153]
* ATP6V0A2 (23545): ATPase H+ transporting V0 subunit a2 [K02154]
* ATP6V0D2 (245972): ATPase H+ transporting V0 subunit d2 [K02146]
* ATP6V1C2 (245973): ATPase H+ transporting V1 subunit C2 [K02148]
* ATP4A (495): ATPase H+/K+ transporting subunit alpha [K01542; EC 7.2.2.19]
* ATP4B (496): ATPase H+/K+ transporting subunit beta [K01543; EC 7.2.2.19]
* ATP6V0A4 (50617): ATPase H+ transporting V0 subunit a4 [K02154]
* ATP6V1D (51382): ATPase H+ transporting V1 subunit D [K02149]
* ATP6V1A (523): ATPase H+ transporting V1 subunit A [K02145; EC 7.1.2.2]
* ATP6V1B1 (525): ATPase H+ transporting V1 subunit B1 [K02147]
* ATP6V1B2 (526): ATPase H+ transporting V1 subunit B2 [K02147]
* ATP6V0C (527): ATPase H+ transporting V0 subunit c [K02155]
* ATP6V1C1 (528): ATPase H+ transporting V1 subunit C1 [K02148]
* ATP6V1E1 (529): ATPase H+ transporting V1 subunit E1 [K02150]
* ATP6V1G2 (534): ATPase H+ transporting V1 subunit G2 [K02152]
* ATP6V0A1 (535): ATPase H+ transporting V0 subunit a1 [K02154]
* SLC4A1 (6521): solute carrier family 4 member 1 (Diego blood group) [K06573]
* CA2 (760): carbonic anhydrase 2 [K18245; EC 4.2.1.1]
* ATP6V0E1 (8992): ATPase H+ transporting V0 subunit e1 [K02153]
* ATP6V1E2 (90423): ATPase H+ transporting V1 subunit E2 [K02150]
* ATP6V0D1 (9114): ATPase H+ transporting V0 subunit d1 [K02146]
* ATP6V1F (9296): ATPase H+ transporting V1 subunit F [K02151]
* ATP6V1G1 (9550): ATPase H+ transporting V1 subunit G1 [K02152]

## Compounds on the reference map, across all species
H2O; CO2; Ammonia; H+; Potassium cation; HCO3-; Cl-; Carbonic acid

Name of this pathway: Collecting duct acid secretion - Homo sapiens (human)
KEGG pathway hsa04966
Class: Organismal Systems > Excretory system

One of the important roles of the collecting duct segment of the kidney nephron is acid secretion. As daily food intake loads acid into the body, urinary acid excretion is essential, and urine pH can drop as low as 4.5. The alpha-intercalated cell of collecting duct is the main responsible for hydrogen secretion into the urine. The carbon dioxide, which is generated in the cells and enters from the blood, is changed to carbonic acid. This carbonic acid is divided into hydrogen ion and bicarbonate ion. Intracellular CA II catalyses the formation of these ions. The hydrogen ion is secreted into the lumen by the luminal H(+)-ATPase. The bicarbonate ion is transported to the blood side by the anion exchanger type 1. Hydrogen ion in the lumen is trapped by urinary buffers. These include ammonium and phosphate.

## Drugs
* Lansoprazole (JP18/USP/INN); Omeprazole (JP18/USP/INN); Rabeprazole sodium (JP18/USP); Omeprazole sodium (USAN); Tenatoprazole (JAN/INN); Esomeprazole magnesium (USP); Pantoprazole sodium (USP); Sezolamide hydrochloride (USAN); Esomeprazole sodium (USAN); Omeprazole magnesium (USP); Omeprazole sodium injection (JAN); Pantoprazole (USAN/INN); Revaprazan hydrochloride (USAN); Timoprazole (INN); Picoprazole (INN); Leminoprazole (INN); Esomeprazole (INN); Rabeprazole (INN); Dexlansoprazole (INN/USAN); Esomeprazole potassium (USAN); Penaprazole sodium hydrate (JAN); Esomeprazole strontium (USAN); Vonoprazan fumarate (JAN/USAN); Esomeprazole magnesium dihydrate; Vonoprazan (USAN/INN); Tegoprazan (INN); Dexlansoprazole sesquihydrate; Fexuprazan (INN); Ilaprazole (INN)

## Related pathways
* Tight junction

## References
* Wagner CA et al. Renal acid-base transport: old and new players. Nephron Physiol 103:p1-6 (2006) doi:10.1159/000090217
* Wagner CA et al. Regulated acid-base transport in the collecting duct. Pflugers Arch 458:137-56 (2009) doi:10.1007/s00424-009-0657-z
* Koeppen BM. The kidney and acid-base regulation. Adv Physiol Educ 33:275-81 (2009) doi:10.1152/advan.00054.2009
* Hayashi M. Physiology and pathophysiology of acid-base homeostasis in the kidney. Intern Med 37:221-5 (1998) PMID:9550618
* Fry AC and Karet FE. Inherited renal acidoses. Physiology (Bethesda) 22:202-11 (2007) doi:10.1152/physiol.00044.2006
* Pereira PC et al. Molecular pathophysiology of renal tubular acidosis. Curr Genomics 10:51-9 (2009) doi:10.2174/138920209787581262
* Rodriguez-Soriano J. New insights into the pathogenesis of renal tubular acidosis--from functional to molecular studies. Pediatr Nephrol 14:1121-36 (2000) doi:10.1007/s004670000407
* Alper SL. Genetic diseases of acid-base transporters. Annu Rev Physiol 64:899-923 (2002) doi:10.1146/annurev.physiol.64.092801.141759
